MNXR184391: reaction in the MetaNetX namespace

Reaction: 19-4-hydroxyphenyl-nonadecanoyl-PpsAE + AMP = 19-(4-hydroxyphenyl)nonadecanoyl-5'-AMP + ACP
Not balanced or not checked.

The same reaction in each source database:
- ModelSEED rxn42056: ACP + 19-(4-hydroxyphenyl)nonadecanoyl adenylate = AMP + H+ + 19-4-hydroxyphenyl-nonadecanoyl-PpsAE
